Metabolic adaptation to hypoxia: do worms and cancer cells share common metabolic responses to hypoxic stress?
Metabolic adaptation to hypoxia: do worms and cancer cells share common metabolic responses to hypoxic stress?. Ralf Baumeister, et al. Cell Death Differ. 2021 Apr;28(4):1434-1436. PMC8026991, Fig. 1

PQM-1 is activated in response to hypoxic stress and represses the expression of the sorbitol dehydrogenase (SODH-1) and glycogen levels in worms. SODH-1 enzymatic activity converts sorbitol, the sugar alcohol form of glucose, into fructose. PQM-1 promotes de novo lipid synthesis in hypoxia via expression of the Δ9-fatty-acid desaturase FAT-7 (SCD homolog) and positively regulates lipid transport to embryos through vitellogenin expression. PQM-1-mediated hypoxic activation of lipid metabolism limits parental survival, but is beneficial for progeny development and survival under hypoxic stress. Future studies are needed to identify a functional mammalian equivalent of PQM-1 downstream of mTORC2 signaling, and to dissect its role for tumorigenesis in hypoxic microenvironments. mTORC2 mammalian target of rapamycin complex 2, SCD stearoyl-CoA desaturase, SFA saturated fatty acid: stearic acid, MUFA mono-unsaturated fatty acid: oleic acid.
